Pathway figure: Non-responsiveness to cardioprotection by ischaemic preconditioning in Ossabaw minipigs with genetic predisposition to, but without the phenotype of the metabolic syndrome
Paper: Non-responsiveness to cardioprotection by ischaemic preconditioning in Ossabaw minipigs with genetic predisposition to, but without the phenotype of the metabolic syndrome. Petra Kleinbongard, et al. Basic Res Cardiol. 2022;117(1):58. PMC9652280, F4
Possible Homo sapiens genes, matched automatically to the figure's text: TAM, LAT, ACE, MOK
Possible Mus musculus genes, matched automatically to the figure's text: fa, te, Lat, Amy, Ace, Mok, sho, am, Far

Caption: Protein–protein associations of variant protein coding sequences between the Ossabaw minipig and Göttingen minipig strains: The Search Tool for the Retrieval of Interacting Genes (STRING) identified networks for the topic mitochondrion, vitamin B12 metabolism, inflammation including the janus kinase (JAK)—signal transducer and activator of transcription (STAT) pathway, fat metabolism, mineralisation and ribosome. We assigned the cluster designation with reference of the functional enrichments in the STRING network analysis. The matching proteins within the respective networks are listed in the supplemental excel data sheet “STRING–protein–protein associations” column I “matching proteins in your network (labels)”
